Relations of Homo sapiens RBP2 in Comparative Toxicogenomics Database, through Pathway Commons
Gene-to-gene relations here were derived automatically, often by joining two papers through a shared chemical. They need not mean that one gene acts on the other.

RBP2 has its state changed by ABCC1 [PMID 12018890, 23052202, 26598702]; AQP9 [PMID 15336539, 16968895, 19100828, 23563754, 25953102, 26598702]; CSF3 [PMID 22940758, 26598702]; SLC2A1 [PMID 17064664, 26598702].
RBP2 is affected by 17alpha-ethynylestradiol [PMID 18936297]; Arsenic Trioxide [PMID 26598702]; Lactic Acid [PMID 30851411]; Resveratrol [PMID 23557933]; all-trans-retinoic acid [PMID 17023940, 19409899, 31600526]; benzo[a]pyrene [PMID 21871943, 27901495]; cadmium atom [PMID 24376830]; copper(II) sulfate [PMID 19549813]; dicrotophos [PMID 28302478].